Category: Endoplasmic reticulum
Organism: Homo sapiens
Source: UniProt keyword, keyword

Members (1369):
- A1CF, AADAC, ABCA4, ABCA7, ABCB6, ABCC12, ABCC6, ABCD1, ABCD4, ABCG1, ABHD12, ACER1, ACER3, ACSBG1, ACSL1, ACSL3, ACSL4, ACSL5, ACSL6, ADAMTS9, AGMO, AGPAT1, AGPAT2, AGPAT3, AGPAT4, AGPAT5, AGR2, AGR3, AGTRAP, AHCY, AHCYL1, AHCYL2, AHSA1, AIMP1, ALDH3A2, ALG1, ALG10, ALG10B, ALG11, ALG12, ALG13, ALG14, ALG2, ALG3, ALG5, ALG6, ALG8, ALG9, ALOX5AP, AMBP
- AMBRA1, AMFR, ANKLE2, ANKRD13C, ANO5, ANO7, ANO9, ANP32A, ANTXR2, APBB2, APEX1, APH1A, APOO, APP, AQP11, AQP8, ARB2A, ARHGAP32, ARL6IP1, ARL6IP5, ARLN, ARMC10, ARSA, ARSI, ARV1, ASB11, ASPH, ATF6, ATF6B, ATG14, ATG2A, ATG2B, ATG4B, ATG9A, ATL1, ATL2, ATL3, ATP10A, ATP10B, ATP10D, ATP11A, ATP11B, ATP11C, ATP13A1, ATP2A1, ATP2A2, ATP2A3, ATP6AP1, ATP6AP2, ATP7A
- ATP8A1, ATP8B1, ATP8B2, ATP8B3, AUP1, AWAT1, AWAT2, B3GALNT2, B3GAT1, B3GLCT, BACE1, BACE2, BCAP29, BCAP31, BCL2, BCL2L10, BECN1, BET1, BFAR, BLTP1, BLTP2, BNIP1, BNIP3L, BOK, BRSK2, BSCL2, BSG, C18orf32, C19orf12, C2CD2L, C8orf17, CACFD1, CALHM1, CALR, CALR3, CALU, CAMLG, CANT1, CANX, CARD19, CASP4, CASQ1, CAVIN1, CBLN3, CCDC134, CCDC47, CCDC88B, CD1D, CD74, CDC14C
- CDIPT, CDK5RAP3, CDKAL1, CDS1, CDS2, CEMIP, CEPT1, CERCAM, CERKL, CERS1, CERS2, CERS3, CERS4, CERS5, CERS6, CERT1, CES1, CES2, CES3, CFTR, CGRRF1, CH25H, CHERP, CHI3L1, CHODL, CHP1, CHRM3, CHRNA3, CIDEB, CIDEC, CISD2, CKAP4, CLCC1, CLCN4, CLEC18A, CLEC18B, CLEC18C, CLEC2D, CLGN, CLIC1, CLIC4, CLN6, CLN8, CLPTM1L, CLSTN1, CLSTN2, CLSTN3, CLU, CNBP, CNIH1
- CNIH2, CNIH4, CNPY2, CNPY3, COLGALT1, COLGALT2, CPEB4, CPQ, CPT1C, CRABP2, CRAT, CREB3, CREB3L1, CREB3L2, CREB3L3, CREB3L4, CRELD2, CSPG5, CTDNEP1, CTSW, CTTN, CYB561D2, CYB5A, CYB5R3, CYB5R4, CYBC1, CYP17A1, CYP19A1, CYP1A1, CYP1A2, CYP1B1, CYP21A2, CYP26A1, CYP26B1, CYP2A13, CYP2A6, CYP2A7, CYP2B6, CYP2C18, CYP2C19, CYP2C8, CYP2C9, CYP2D6, CYP2E1, CYP2F1, CYP2J2, CYP2R1, CYP2S1, CYP2U1, CYP2W1
- CYP39A1, CYP3A4, CYP3A43, CYP3A5, CYP3A7, CYP46A1, CYP4A11, CYP4A22, CYP4B1, CYP4F11, CYP4F12, CYP4F2, CYP4F22, CYP4F3, CYP4F8, CYP4V2, CYP4X1, CYP4Z1, CYP51A1, CYP7A1, CYP7B1, CYP8B1, DAD1, DBI, DCSTAMP, DDN, DDOST, DDRGK1, DEGS1, DEGS2, DERL1, DERL2, DERL3, DGAT1, DGAT2, DGAT2L6, DHCR24, DHCR7, DHDDS, DHH, DHRS1, DHRS7, DHRS7B, DHRS9, DIO1, DIO2, DIPK1A, DIPK1B, DIPK1C, DISP3
- DLG1, DMPK, DNAJA1, DNAJB11, DNAJB12, DNAJB14, DNAJB2, DNAJB9, DNAJC1, DNAJC10, DNAJC14, DNAJC16, DNAJC18, DNAJC3, DNASE1L1, DNASE1L3, DOLK, DOLPP1, DPAGT1, DPM1, DPM2, DPM3, DPY19L1, DPY19L3, DRD1, DSE, DST, DTNBP1, DUOXA2, DUS2, EBP, EBPL, ECPAS, EDEM1, EDEM2, EDEM3, EEF1A2, EGFR, EI24, EIF2AK3, EIF5A, EIF5A2, EIF5AL1, ELAPOR1, ELOVL1, ELOVL2, ELOVL3, ELOVL4, ELOVL5, ELOVL6
- ELOVL7, EMC1, EMC10, EMC2, EMC3, EMC4, EMC6, EMC7, EMC8, EMC9, ENTPD2, ENTPD5, EOGT, EPHX1, EPHX3, EPM2A, EPM2AIP1, ERAP1, ERAP2, ERG28, ERGIC1, ERGIC2, ERGIC3, ERLEC1, ERLIN1, ERLIN2, ERLN, ERMARD, ERMP1, ERN1, ERN2, ERO1A, ERO1B, ERP27, ERP29, ERP44, ESYT1, ESYT2, ESYT3, EVA1A, EXT1, EXT2, EXTL1, EXTL2, EXTL3, FA2H, FADS1, FADS2, FADS2B, FADS3
- FAF2, FAM20A, FAM20C, FATE1, FBXO2, FCRLB, FDFT1, FGD5, FGFR3, FGFR4, FIBIN, FICD, FITM1, FITM2, FKBP10, FKBP14, FKBP2, FKBP7, FKBP9, FKRP, FLRT1, FLRT2, FLRT3, FLT3, FLVCR2, FMO1, FMO2, FMO3, FMO4, FMO5, FMO6P, FOS, FOXRED2, FREY1, FUT10, FUT11, FZD6, G6PC1, G6PC2, G6PC3, GABARAPL1, GABARAPL2, GANAB, GASK1A, GBA2, GDPD1, GDPD3, GET1, GET3, GGCX
- GGT2P, GHDC, GIMAP1, GIMAP7, GIMAP8, GJA1, GLUD1, GLUL, GLYATL2, GORASP2, GOSR2, GPAA1, GPAT3, GPAT4, GPER1, GPR37, GPR85, GPSM1, GRAMD1A, GRAMD1B, GRAMD1C, GRAMD2A, GRAMD4, GRIA1, GRIP1, GRM6, GSG1, GUCY2C, GUCY2D, H6PD, HACD1, HACD2, HACD3, HACD4, HACE1, HADHB, HAP1, HAS2, HAX1, HCRT, HERPUD1, HHAT, HHATL, HLA-A, HLA-B, HLA-C, HLA-DPA1, HLA-DPB1, HLA-DQA1, HLA-DQA2
- HLA-DQB1, HLA-DQB2, HLA-DRA, HLA-DRB1, HLA-DRB3, HLA-DRB4, HLA-DRB5, HLA-G, HM13, HMGB1, HMGCLL1, HMGCR, HMOX1, HMOX2, HNRNPR, HPD, HPS6, HSD11B1, HSD11B2, HSD17B11, HSD17B12, HSD17B13, HSD17B2, HSD17B3, HSD17B6, HSD17B7, HSD3B1, HSD3B2, HSD3B7, HSP90B1, HSPA13, HSPA5, HTN1, HTRA2, HYAL3, HYOU1, ICMT, IER3IP1, IFI27, IFI6, IFIT2, IFNGR2, IGLL1, IHH, IKBIP, IL15RA, ILDR2, ILVBL, INPP5K, INSIG1
- INSIG2, IRAG2, ITPKB, ITPR1, ITPR2, ITPR3, JAGN1, JKAMP, JMJD8, JPH1, JPH2, JPH3, JPH4, JSRP1, KCNA1, KCNA2, KCNIP3, KCNIP4, KCNJ18, KCNK12, KCNK16, KCNK2, KCNQ1, KCNRG, KDELR1, KDELR2, KDELR3, KDR, KDSR, KLHL14, KLHL41, KLK6, KPNA2, KRTCAP2, KSR1, KTN1, LACC1, LBR, LCLAT1, LCTL, LDAF1, LDAH, LGI1, LIN28A, LMAN1, LMAN2, LMAN2L, LMBR1L, LMBRD1, LMF1
- LMF2, LNPK, LOXL2, LPCAT1, LPCAT2, LPCAT3, LPCAT4, LPGAT1, LPIN1, LPIN2, LRAT, LRBA, LRIT1, LRIT3, LRP5, LRP6, LRPAP1, LRRC59, LRRC8B, LRRC8C, LRRC8D, LRRC8E, LRRK2, LSG1, LSS, LTC4S, LYNX1, LYPLA1, MACO1, MAGT1, MAN1B1, MANF, MAP3K5, MAPK8IP1, MAPKAP1, MARCHF2, MARCHF5, MARCHF6, MARCHF8, MBLAC2, MBOAT1, MBOAT2, MBOAT4, MBOAT7, MBTPS1, MCFD2, MCTP1, MESD, MEST, METTL9
- MFSD2A, MGAT4D, MGST1, MGST2, MIA2, MIA3, MINAR2, MINPP1, MLANA, MLC1, MLEC, MMGT1, MMP23B, MMP27, MOGAT1, MOGAT2, MOGAT3, MOGS, MOSPD1, MOSPD2, MOXD1, MPIG6B, MR1, MRAP, MRAP2, MSMO1, MSRB3, MTDH, MTMR6, MTMR9, MTOR, MTTP, MX1, MYDGF, MYOC, MYORG, MYRF, MZB1, NAT8, NAT8B, NAT8L, NBAS, NBEAL2, NCEH1, NCK1, NCK2, NCLN, NENF, NEU4, NFE2L1
- NHLRC1, NLRP3, NOMO1, NOMO2, NOMO3, NOX4, NOX5, NPC2, NPHS2, NPLOC4, NPTX1, NR3C2, NRROS, NSDHL, NSG1, NT5C3A, NUCB2, NUP210, NUS1, OAS1, OLFM1, ORMDL1, ORMDL2, ORMDL3, OS9, OSBP, OSBPL3, OSBPL5, OSBPL6, OSBPL7, OSBPL8, OST4, OSTC, OTOF, OTULINL, P2RX6, P3H1, P3H2, P3H3, P3H4, P4HA1, P4HA2, P4HA3, P4HB, P4HTM, PACS2, PAFAH2, PANX1, PANX2, PANX3
- PAPPA-AS1, PARK7, PARP16, PCK1, PCSK6, PCSK9, PCYT1A, PCYT1B, PDCD6, PDCL2, PDCL3, PDE9A, PDIA2, PDIA3, PDIA4, PDIA5, PDIA6, PDILT, PDZD2, PDZD8, PEDS1, PEF1, PEMT, PGAP1, PGRMC1, PGRMC2, PHTF1, PI4K2B, PI4KB, PIEZO1, PIGA, PIGB, PIGC, PIGF, PIGG, PIGK, PIGL, PIGM, PIGN, PIGO, PIGS, PIGT, PIGU, PIGV, PIGW, PIGX, PIGY, PIGZ, PIK3C2B, PIP4K2B
- PIP4K2C, PITPNB, PITPNM1, PJA2, PKD1, PKD2, PKHD1, PKMYT1, PLA2G4C, PLAAT3, PLCD4, PLD1, PLD3, PLD4, PLEKHF2, PLIN1, PLN, PLOD1, PLOD2, PLOD3, PLPP2, PLPP3, PLPP6, PLPP7, PMEL, PML, PNKD, PNLDC1, PNPLA6, PNPLA7, PNPLA8, POFUT1, POFUT2, POGLUT1, POGLUT2, POGLUT3, POM121, POM121C, POMGNT2, POMK, POMP, POMT1, POMT2, POR, PORCN, PPIB, PPP1R15A, PPT1, PRAP1, PRCD
- PRDX4, PREB, PRKCSH, PRKN, PROC, PROM1, PRSS50, PSEN1, PSEN2, PSENEN, PSKH1, PSMF1, PSMG1, PTCHD3, PTDSS1, PTDSS2, PTGDS, PTGFRN, PTGIS, PTGS1, PTGS2, PTP4A1, PTPN1, PTPN2, PTPN5, PXDN, PXDNL, PYCARD, RAB10, RAB18, RAB1A, RAB21, RAB2A, RAB2B, RAB3GAP1, RAB3GAP2, RAB5IF, RAB9A, RAET1G, RAET1L, RAP1GDS1, RASGRF2, RASGRP1, RCE1, RCN1, RCN2, RCN3, RDH10, RDH11, RDH12
- RDH16, RDH5, REEP1, REEP3, REEP4, REEP5, REEP6, RESP18, RETREG1, RETREG2, RETREG3, RETSAT, RFT1, RHBDD1, RHBDF1, RHBDF2, RHEB, RIC3, RICTOR, RINT1, RIPK2, RNASET2, RNF103, RNF115, RNF121, RNF122, RNF13, RNF133, RNF139, RNF144A, RNF145, RNF170, RNF180, RNF183, RNF185, RNF186, RNF19B, RNF26, RNF43, RNF5, RNFT1, RPE65, RPL18, RPL21, RPL27, RPL34, RPL6, RPN1, RPN2, RPS21
- RPS23, RPS26, RPS28, RPS29, RRBP1, RSAD2, RTN1, RTN2, RTN3, RTN4, SACM1L, SAMD8, SAR1A, SAR1B, SARAF, SAYSD1, SC5D, SCAP, SCAPER, SCARA3, SCD, SCD5, SCFD1, SCP2, SDCBP, SDF2L1, SDR16C5, SEC11A, SEC11C, SEC13, SEC16A, SEC16B, SEC22A, SEC22B, SEC22C, SEC23A, SEC23B, SEC23IP, SEC24A, SEC24B, SEC24C, SEC24D, SEC31A, SEC31B, SEC61A1, SEC61A2, SEC61B, SEC61G, SEC62, SEC63
- SEL1L, SELENOF, SELENOI, SELENOK, SELENOM, SELENON, SELENOS, SELENOT, SEMA3B, SERAC1, SERINC1, SERP1, SERP2, SERPINA1, SERPINA2, SERPINH1, SET, SEZ6L, SEZ6L2, SGK1, SGPL1, SGPP1, SGPP2, SHH, SHISA2, SHISA3, SHISA5, SIGMAR1, SIK2, SIL1, SIRT6, SLC10A7, SLC16A11, SLC17A3, SLC18A1, SLC22A5, SLC26A6, SLC27A2, SLC27A4, SLC27A5, SLC28A3, SLC30A1, SLC30A5, SLC30A9, SLC33A1, SLC35A2, SLC35B1, SLC35B4, SLC35D1, SLC35D3
- SLC35G1, SLC36A2, SLC37A1, SLC37A2, SLC37A3, SLC37A4, SLC39A1, SLC39A13, SLC39A7, SLC43A1, SLC51A, SLC8A3, SLCO1B3-SLCO1B7, SLMAP, SLN, SMIM14, SMIM30, SMPD4, SOAT1, SOAT2, SORL1, SORT1, SPAST, SPCS1, SPCS2, SPCS3, SPHK2, SPPL2C, SPPL3, SPTLC1, SPTLC2, SPTLC3, SPTSSA, SPTSSB, SQLE, SQSTM1, SRD5A1, SRD5A2, SRD5A3, SREBF1, SREBF2, SRP54, SRP68, SRP72, SRPK1, SRPRA, SRPRB, SSR1, SSR2, SSR3
- SSR4, STAU1, STAU2, STBD1, STEEP1, STIM1, STIM2, STIMATE, STING1, STS, STT3A, STT3B, STX17, STX18, SUCO, SULF1, SULF2, SULT2B1, SUMF1, SUMF2, SURF4, SVIP, SYNCRIP, SYNE3, SYVN1, TAAR1, TAB1, TAP1, TAP2, TAPBP, TAPBPL, TBXAS1, TCL1A, TECR, TECRL, TENM2, TESPA1, TEX2, TEX264, TFG, TFPI, THBS1, THBS4, TICAM2, TLCD3B, TLR3, TLR7, TLR9, TM4SF20, TM6SF2
- TM7SF2, TMBIM6, TMC6, TMC8, TMCC1, TMCC2, TMCC3, TMCO1, TMCO5A, TMED1, TMED10, TMED2, TMED3, TMED4, TMED5, TMED6, TMED7, TMED9, TMEM100, TMEM106C, TMEM109, TMEM119, TMEM120A, TMEM129, TMEM131L, TMEM132A, TMEM147, TMEM14A, TMEM151A, TMEM170A, TMEM174, TMEM178A, TMEM203, TMEM208, TMEM214, TMEM235, TMEM238L, TMEM258, TMEM259, TMEM260, TMEM33, TMEM35A, TMEM38B, TMEM39A, TMEM39B, TMEM41B, TMEM43, TMEM50B, TMEM63B, TMEM63C
- TMEM64, TMEM67, TMEM68, TMEM86A, TMEM86B, TMEM8B, TMEM94, TMEM97, TMEM98, TMPRSS3, TMT1A, TMT1B, TMTC1, TMTC2, TMTC3, TMTC4, TMX1, TMX2, TMX3, TMX4, TOMT, TOR1A, TOR1AIP2, TOR1B, TOR2A, TOR3A, TP53, TPTE2, TRAM1, TRAM1L1, TRAPPC1, TRAPPC2L, TRAPPC3, TRAPPC3L, TRAPPC4, TRAPPC5, TRAPPC6A, TRAPPC6B, TRAPPC9, TREX1, TRIM13, TRIM32, TRIM59, TRIQK, TRPM1, TRPM4, TRPM8, TRPV4, TSPO2, TTMP
- TUNAR, TUSC3, TXNDC11, TXNDC12, TXNDC16, TXNDC5, TXNRD3, UBA5, UBAC2, UBE2G2, UBE2J1, UBE2J2, UBIAD1, UBQLN1, UBQLN4, UBXN2A, UBXN2B, UBXN4, UBXN8, UCHL1, UFL1, UFSP2, UGGT1, UGGT2, UGT1A1, UGT1A10, UGT1A3, UGT1A4, UGT1A5, UGT1A6, UGT1A7, UGT1A8, UGT1A9, UGT2A1, UGT2A2, UGT2B10, UGT2B11, UGT2B15, UGT2B17, UGT2B28, UGT2B4, UGT2B7, UGT8, ULBP1, ULBP2, UNC93B1, UPK3A, USE1, USP17L1, USP17L10
- USP17L11, USP17L12, USP17L13, USP17L15, USP17L17, USP17L18, USP17L19, USP17L2, USP17L20, USP17L21, USP17L22, USP17L23, USP17L24, USP17L3, USP17L4, USP17L5, USP17L7, USP17L8, USP19, USP20, UVRAG, VAC14, VAMP7, VAPA, VAPB, VCP, VCPIP1, VEGFA, VHL, VKORC1, VKORC1L1, VMA12, VMA21, VMA22, VMP1, VPREB1, VPS13A, VPS13C, VRK2, WASHC5, WDFY4, WDR83OS, WFS1, WLS, XBP1, XK, XXYLT1, YIF1A, YIF1B, YIPF5
- YIPF7, ZC3H12A, ZDHHC1, ZDHHC11, ZDHHC12, ZDHHC14, ZDHHC16, ZDHHC2, ZDHHC20, ZDHHC22, ZDHHC4, ZDHHC6, ZDHHC9, ZFAND2B, ZFYVE1, ZFYVE27, ZMPSTE24, ZNRF4, ZW10